Pathway figure: Uterine stromal MEN1 regulates stromal decidualization and epithelial differentiation
Paper: Endometrial stromal Menin supports endometrial receptivity by maintaining homeostasis of WNT signaling pathway through H3K4me3 during WOI. Xin Xu, et al. Commun Biol. 2025;8(NA). PMC12229708, F7
Candidate Homo sapiens genes, from OCR of the figure and alias matching: DKK1, SFRP2, ME3, PRL, HAND2, IGFBP1

Caption: Menin in stromal cells maintains the gene expression of WNT repressors SFRP2 and DKK1 through H3K4me3, thereby effectively limiting the overactivation of WNT signaling pathway and supporting the normal decidualization. HAND2 mediates stromal-epithelial crosstalk via FGF signaling, while stromal Menin deficiency disrupts this paracrine axis by suppressing HAND2, thereby impairing epithelial differentiation. Thus, Menin plays a crucial role in regulating endometrial receptivity and facilitating embryo implantation
